Tusc3 (MGI:MGI:1933134)
Organism: Mus musculus
Type: Gene Ontology causal activity model

Other statements:
- Tusc3 (located in mitochondrion (part of brain)) [high throughput direct assay: PMID 14651853]
- Tusc3 (located in mitochondrion (part of heart)) [high throughput direct assay: PMID 14651853]
- Tusc3 (located in mitochondrion (part of liver)) [high throughput direct assay: PMID 14651853]
- Tusc3 (located in mitochondrion (part of metanephros)) [high throughput direct assay: PMID 14651853]